Reaction: Periplasmic O antigen group O:55 polysaccharide with a long chain length (25 repeat units (MNXM1092374) + 24 undecaprenyl diphosphate (MNXM1364680) = 25 Periplasmic O antigen group O:30 repeat unit on undecaprenyl diphosphate carrier (MNXM1094386)
Not balanced or not checked.

The same reaction in each source database:
- BiGG: 24 Undecaprenyl diphosphate + Periplasmic O antigen group O:55 polysaccharide with a long chain length (25 repeat units = 25 Periplasmic O antigen group O:30  repeat unit on undecaprenyl diphosphate carrier

Names: O-antigen group O:55 polymerase yielding a long O antigen length (25 repeat units)

Source identifiers: BiGG OA55PL
MetaNetX MNXR160031
